# Zinc metalloproteinase-disintegrin-like VLAIP-B (UniProt Q4VM07, HMDBP13501); also called Snake venom metalloproteinase, SVMP

Organism: Macrovipera lebetinus
EC: 3.4.24.-
Specific function: This metalloproteinase hydrolyzes azocasein, and insulin B-chain (at the '38-Ala-|-Leu-39' bond). Also hydrolyzes the Aalpha-chain (FGA) and more slowly the Bbeta-chain of fibrinogen (FGB), without affecting the gamma-chain. Cleaves alpha-chain of fibrinogen at '432-Lys-|-Leu-433' and '535-Pro-|-Met-536' bonds. Does not cleave fibrin. Inhibits endothelial cell adhesion to extracellular matrix proteins such as fibrinogen, fibronectin, vitronectin, collagen I, and collagen IV. Induces apoptosis in vascular endothelial cells.
Domains: Pep_M12B_propep (PF01562), Reprolysin (PF01421), ADAM_CR (PF08516), Disintegrin (PF00200)

## Associated metabolites
Fibrin

## Gene Ontology
Biological process: apoptotic process
Cellular component: extracellular region
Molecular function: metal ion binding; metalloendopeptidase activity; toxin activity

## References
PMID 15922394